Organism: Pseudomonas aeruginosa

Sub-pathway: dinitrogen from nitrate
Step 4 of 4: Nitrous-oxide reductase, gene nosZ, UniProt Q01710, EC 1.7.2.4
  N2 + 2 Fe(III)-[cytochrome c] + H2O = nitrous oxide + 2 Fe(II)-[cytochrome c] + 2 H(+) [RHEA:43108]
  Cofactors: binuclear copper center (CuA), [4Cu-S] cluster, Ca(2+)
  Location: Periplasm
  Function: Nitrous-oxide reductase is part of a bacterial respiratory system which is activated under anaerobic conditions in the presence of nitrate or nitrous oxide.

Pathway: nitrate reduction (denitrification) (nitrogen metabolism) in Pseudomonas aeruginosa.
